Gjc2 (MGI:MGI:2153060)
GO-CAM causal activity model. Organism: Mus musculus.

Annotated activities:
- Gjc2 has gap junction channel activity [direct assay: PMID 11160382]
- Gjc2 acts causally upstream of or within response to toxic substance [direct assay: PMID 20578039]
- Gjc2 acts causally upstream of or within cell-cell signaling [direct assay: PMID 11160382]
Other statements:
- Gjc2 (located in gap junction) [direct assay: PMID 11160382]
- Gjc2 (located in myelin sheath (part of corpus callosum)) [direct assay: PMID 20578039]